Pathway: tetrahydrofolate interconversion
Organism: Thermoplasma volcanium (strain ATCC 51530 / DSM 4299 / JCM 9571 / NBRC 15438 / GSS1)

Class: One-carbon metabolism

Member: Formate--tetrahydrofolate ligase, gene fhs (TV0088), UniProt Q97CL3, EC 6.3.4.3
  (6S)-5,6,7,8-tetrahydrofolate + formate + ATP = (6R)-10-formyltetrahydrofolate + ADP + phosphate [RHEA:20221]
  Evidence for the pathway: by sequence model
Member: Bifunctional protein FolD, gene folD (TV1047), UniProt Q979W3, EC 1.5.1.5, 3.5.4.9
  (6R)-5,10-methylene-5,6,7,8-tetrahydrofolate + NADP(+) = (6R)-5,10-methenyltetrahydrofolate + NADPH [RHEA:22812]
  (6R)-5,10-methenyltetrahydrofolate + H2O = (6R)-10-formyltetrahydrofolate + H(+) [RHEA:23700]
  Function: Catalyzes the oxidation of 5,10-methylenetetrahydrofolate to 5,10-methenyltetrahydrofolate and then the hydrolysis of 5,10-methenyltetrahydrofolate to 10-formyltetrahydrofolate.
  Evidence for the pathway: by sequence model
